# LIG3
Organism: Homo sapiens

Complexes listed under this subunit:
- LIG3 x2 [PDB; PDB:3pc7]
- XRCC1-LIG3-PNK-TDP1 complex: XRCC1, LIG3, PNKP, TDP1 [CORUM, Compleat; PMID 15744309]
- DNA ligase III-XRCC1 complex: XRCC1, LIG3 [CORUM, Compleat, KEGG-MEDICUS, PDB; PMID 7760816, 15141024, 16060670; PDB:6wh1]
- DNA repair complex NEIL2-PNK-Pol(beta)-LigIII(alpha)-XRCC1: PDXK, POLB, XRCC1, LIG3, NEIL2 [CORUM, Compleat; PMID 16982218]
- DNA repair complex NEIL1-PNK-Pol(beta)-LigIII(alpha)-XRCC1: PDXK, POLB, XRCC1, LIG3, NEIL1 [CORUM, Compleat; PMID 15260972]
- DNA ligase III-XRCC1-PNK-DNA-pol III multiprotein complex: POLB, XRCC1, LIG3, PNKP [CORUM, Compleat, hu.MAP, hu.MAP2; PMID 11163244]
- XRCC1 DNA repair complex: POLB, XRCC1, LIG3, APTX, APLF, PNKP, TDP1 [ComplexPortal, hu.MAP3; PMID 21652643, 14755292, 34339737, 33087283; PDB:2W3O]